MUC1-C in chronic inflammation and carcinogenesis; emergence as a target for cancer treatment
MUC1-C in chronic inflammation and carcinogenesis; emergence as a target for cancer treatment. Donald W Kufe. Carcinogenesis. 2020 Sep;41(9):1173-1183. PMC7513951, F3

MUC1-C transduces cell membrane-associated signaling to mitochondria and the nucleus. (A) Activated MUC1-C homodimers that form complexes with RTKs, such as EGFR, at the cell membrane are internalized by endocytic trafficking. Intracellular MUC1-C homodimers are transported by HSP70/HSP90 to the mitochondrial outer membrane, where they block BAX, activation of the intrinsic apoptotic pathway and cell death. MUC1-C homodimers are imported to the nucleus by interactions with importin-β and nucleoproteins at the cytoplasmic face of the nuclear pore complex. Figure modified from Kufe (). (B) In the nucleus, the MUC1-C CQC motif interacts directly with the TCF4 E-tail and the SAGNGGSSLS region binds to β-catenin Arm repeats to form a MUC1-C/TCF4/β-catenin complex that activates CCND1 and MYC, and expression of their target genes (,). Nuclear MUC1-C also interacts with effectors that promote the repression of TSGs ().

Possible Homo sapiens genes, matched automatically to the figure's text: TCF4, GSK3B, CCND1, MYC
